An enzyme class
Reactions measured:
- H2O + L-Asparagine <-> L-Aspartate + NH3
- L-Asparagine + Hydroxylamine <-> NH3 + L-Aspartylhydroxamate
- H2O + Amide <-> NH3 + Carboxylate
- H2O + L-Aspartyl-beta-hydroxamate <-> L-Aspartate + Hydroxylamine
- H2O + D-Asparagine <-> NH3 + D-Aspartate
- H2O + N-Benzyloxycarbonyl-L-asparagine <-> NH3 + N-Benzyloxycarbonyl-L-aspartate
- H2O + N-Carbamyl-L-asparagine <-> NH3 + N-Carbamyl-L-aspartate
- H2O + N-Acetyl-L-asparagine <-> NH3 + N-Acetyl-L-aspartate
- H2O + Glycyl-L-asparagine <-> NH3 + Glycyl-L-aspartate
- H2O + Glycyl-D-asparagine <-> NH3 + Glycyl-D-aspartate
- H2O + L-Isoleucyl-L-asparagine <-> NH3 + L-Isoleucyl-L-aspartate
- H2O + L-Valyl-L-asparagine <-> NH3 + L-Valyl-L-aspartate
- H2O + D-Aspartyl-beta-hydroxamate <-> Hydroxylamine + D-Aspartate
- Hydroxylamine + N-Acetyl-L-asparagine <-> NH3 + N-Acetyl-L-aspartylhydroxamate
- H2O + L-Methionyl-L-asparagine <-> NH3 + L-Methionyl-L-aspartate
- H2O + L-Aspartic acid beta-(7-amido-4-methylcoumarin) <-> L-Aspartate + 7-Amino-4-methylcoumarin

EC 3.5.1.1, asparaginase (SABIO-RK enzyme)
Other names: L-asparagine amidohydrolase; asparaginase II; L-asparaginase; colaspase; elspar; leunase; crasnitin; alpha-asparaginase
Class: Hydrolases > Acting on carbon-nitrogen bonds, other than peptide bonds > In linear amides